Organism: Escherichia coli K-12 MG1655
EC: 4.1.2.13
Location: Cytoplasm (Probable)
General function: Involved in catalytic activity
Specific function: D-fructose 1,6-bisphosphate = glycerone phosphate + D-glyceraldehyde 3-phosphate

## Reactions
Fructose 1,6-bisphosphate <=> D-Glyceraldehyde 3-phosphate + Dihydroxyacetone phosphate
D-Glyceraldehyde 3-phosphate + Dihydroxyacetone phosphate => Fructose 1,6-bisphosphate
Fructose 1,6-bisphosphate => Dihydroxyacetone phosphate + D-Glyceraldehyde 3-phosphate

## Pathways
Gluconeogenesis from L-malic acid (PW000819); fructose metabolism (PW000913); glycerol metabolism (PW000914); glycerol metabolism II (PW000915); glycerol metabolism III (sn-glycero-3-phosphoethanolamine) (PW000916); glycerol metabolism IV (glycerophosphoglycerol) (PW000917); glycerol metabolism V (glycerophosphoserine) (PW000918); glycolysis and pyruvate dehydrogenase (PW000785); Carbon fixation in photosynthetic organisms (ec00710); Fructose and mannose metabolism (ec00051); Glycolysis / Gluconeogenesis (ec00010); Metabolic pathways (eco01100); Methane metabolism (ec00680); Microbial metabolism in diverse environments (ec01120); Pentose phosphate pathway (ec00030)

## Metabolites
beta-D-Fructose 1,6-bisphosphate; D-Erythrose 4-phosphate; D-Glyceraldehyde; D-Glyceraldehyde 3-phosphate; Dihydroxyacetone phosphate; Fructose 1,6-bisphosphate; Fructose 1-phosphate; Sedoheptulose 1,7-bisphosphate

## Gene Ontology
Function: catalytic activity; lyase activity
Process: metabolic process

## References
PMID 9278503, PMID 16738553, PMID 9531482, PMID 18723842

Protein: Fructose-bisphosphate aldolase class 1 (fbaB, b2097, UniProt P0A991); also called Fructose-biphosphate aldolase class I, FBP aldolase